Protein: H2AX (H2A.X variant histone)
Organism: Homo sapiens
Source: PhosphoSitePlus regulatory sites
Protein type: DNA repair, damage; DNA-binding; Helicase
UniProt: P16104

Modified sites with a known effect (12):
- K5 acetylation: ___SGRGkTGGKARA | domain Histone | function: ADP-ribosylation; intracellular localization; phosphorylation | process: DNA repair, induced | note: induces ribosylation of PARP1 | PMID 19895790; 26438602; 26976643
- K13 ubiquitylation: TGGKARAkAKSRSSR | domain Histone | function: intracellular localization | process: DNA repair, induced; carcinogenesis, inhibited; cell growth, inhibited | protein binding: RNF168 (induced) | note: recruitment of 53BP1 to DNA break sites ; regulates recruitment of DNA repair factors to DSB sites via autophagy-regulated pathway; if RPS27A and UBA52 are depleted | PMID 22980979; 27345151; 32213544; 37451480
- K15 ubiquitylation: GKARAKAkSRSSRAG | domain Histone | function: intracellular localization | process: DNA repair, induced; carcinogenesis, inhibited; cell growth, inhibited; DNA repair, altered | protein binding: RNF168 (induced) | note: if RPS27A and UBA52 are depleted | PMID 22980979; 27345151; 32213544; 35598681; 37451480
- S16 phosphorylation: KARAKAKsRSSRAGL | domain Histone | function: protein stabilization; ubiquitination | process: carcinogenesis, inhibited; cell growth, inhibited; transcription, induced; cell motility, inhibited | PMID 21224359; 33574926
- K36 acetylation: RVHRLLRkGHYAERV | domain Histone | process: DNA repair, induced | PMID 20488183
- Y39 phosphorylation: RLLRKGHyAERVGAG | domain Histone | process: carcinogenesis, induced; carcinogenesis, inhibited; autophagy, induced; cell growth, induced; transcription, induced; transcription, altered | PMID 27813335; 30185813; 31736361
- K118 ubiquitylation: IQAVLLPkKTSATVG | domain Histone_H2A_C | function: molecular association, regulation; intracellular localization; phosphorylation | process: cell cycle regulation; DNA repair, induced | protein binding: UBE2T (induced) | note: ATM recruitment, H2AX S139 phosphorylation ; CHK1 phosphorylation and activation, cell cycle arrest, the DNA damage response and radioresistance | PMID 21690091; 33087136
- K119 ubiquitylation: QAVLLPKkTSATVGP | domain Histone_H2A_C | function: protein degradation; molecular association, regulation; intracellular localization; phosphorylation | process: cell cycle regulation; DNA repair, induced | protein binding: ATM (induced); UBE2T (induced) | note: ATM recruitment, H2AX S139 phosphorylation ; CHK1 phosphorylation and activation, cell cycle arrest, the DNA damage response and radioresistance | PMID 19305155; 21676867; 21690091; 31533041; 33087136
- K134 dimethylation: KAPSGGKkATQASQE | function: molecular association, regulation; phosphorylation | process: carcinogenesis, induced | protein binding: ATM (induced) | note: increases phosphorylation at H2AX at S139 | PMID 25487737
- T136 phosphorylation: PSGGKKAtQASQEY_ | function: molecular association, regulation; intracellular localization | process: cell differentiation, inhibited; transcription, altered | protein binding: H1B (disrupted) | PMID 16377563; 20356835; 33691101
- S139 phosphorylation: GKKATQAsQEY____ | function: acetylation; molecular association, regulation; intracellular localization | process: cell differentiation, inhibited; cell cycle regulation; apoptosis, altered; carcinogenesis, inhibited; carcinogenesis, altered; apoptosis, induced; transcription, induced; transcription, altered; DNA repair, induced; chromatin organization, altered; DNA repair, altered; cytoskeletal reorganization | protein binding: Tip60 (induced); SMARCA2 (induced); PARP1 (induced); 53BP1 (induced); GCN5 (induced); MDC1 (induced); TEAD3 (induced); NBS1 (induced); H1B (disrupted); SMARCA4 (induced); 53BP1 (effect not reported); RAD50 (induced) | PMID 12607005; 12697768; 16377563; 18406329; 18758438; 18987440; 19305155; 20224553; 20356835; 20488183; 20637859; 20703100; 20921231; 22037398; 25487737; 26628370; 29312595; 32963243; 33512436; 33691101; 33731502; 33857133; 33986864; 34429760; 34711990; 34716195; 36060800; 36640924; 37586603; 38354228; 38377115
- Y142 phosphorylation: ATQASQEy_______ | function: molecular association, regulation | process: cell cycle regulation; carcinogenesis, inhibited; cell growth, inhibited; apoptosis, induced; cell motility, inhibited; signaling pathway regulation; DNA repair, altered; DNA repair, inhibited; transcription, inhibited | protein binding: Fe65 (induced); JNK1 (induced) | PMID 19234442; 20703100; 31151422; 34711990; 38084915
